Human-GEM: Carnitine shuttle (cytosolic)
Organism: Homo sapiens
57 reactions and 3 genes.

reaction | equation | compartment | EC | gene rule | PMID
MAR02591: Acetyl-CoA:carnitine O-acetyltransferase | CoA + O-acetylcarnitine <=> acetyl-CoA + L-carnitine | cytosol | 2.3.1.21 | CPT1A or CPT1C or CPT1B | 14598172, 2351134, 6361812, 8132483
MAR00159: carnitine O-palmitoyltransferase (butyryl-CoA) | butyryl-CoA + L-carnitine <=> CoA + O-butanoylcarnitine | cytosol | 2.3.1.7 | CPT1A or CPT1C or CPT1B | 12133002, 4475632, 5810070
MAR02594: carnitine O-palmitoyltransferase (O-propanoylcarnitine) | CoA + O-propanoylcarnitine <=> L-carnitine + propanoyl-CoA | cytosol | 2.3.1.21 | CPT1A or CPT1C or CPT1B | 12133002, 4475632, 5810070
MAR02599: palmitoyl-CoA:L-carnitine O-palmitoyltransferase | CoA + malonyl-carnitine <=> L-carnitine + malonyl-CoA | cytosol | 2.3.1.21 | CPT1A or CPT1C or CPT1B | 1735445, 1988962, 2355017, 6361812, 7892212
MAR02602: carnitine O-palmitoyltransferase (dodecanoylcarnitine) | CoA + dodecanoylcarnitine <=> lauroyl-CoA + L-carnitine | cytosol | 2.3.1.21 | CPT1A or CPT1C or CPT1B | 12828998, 9498103, 3955080
MAR02605: carnitine O-palmitoyltransferase (tridecanoylcarnitine) | CoA + tridecanoylcarnitine <=> L-carnitine + tridecanoyl-CoA | cytosol | 2.3.1.21 | CPT1A or CPT1C or CPT1B | -
MAR02608: carnitine O-palmitoyltransferase (tetradecanoylcarnitine) | CoA + tetradecanoylcarnitine <=> L-carnitine + myristoyl-CoA | cytosol | 2.3.1.21 | CPT1A or CPT1C or CPT1B | -
MAR02611: carnitine O-palmitoyltransferase ((9E)-tetradecenoyl-CoA) | (9E)-tetradecenoyl-CoA + L-carnitine <=> CoA + tetradecenoylcarnitine(5) | cytosol | 2.3.1.21 | CPT1A or CPT1C or CPT1B | -
MAR02614: carnitine O-palmitoyltransferase ((7Z)-tetradecenoyl-CoA) | (7Z)-tetradecenoyl-CoA + L-carnitine <=> CoA + tetradecenoylcarnitine(7) | cytosol | 2.3.1.21 | CPT1A or CPT1C or CPT1B | -
MAR02620: carnitine O-palmitoyltransferase (5-tetradecenoyl-CoA) | 5-tetradecenoyl-CoA + L-carnitine <=> CoA + tetradecenoylcarnitine(9) | cytosol | 2.3.1.21 | CPT1A or CPT1C or CPT1B | -
MAR02623: carnitine O-palmitoyltransferase (pentadecanoylcarnitine) | CoA + pentadecanoylcarnitine <=> L-carnitine + pentadecanoyl-CoA | cytosol | 2.3.1.21 | CPT1A or CPT1C or CPT1B | -
MAR02626: palmitoyl-CoA:L-carnitine O-palmitoyltransferase | CoA + L-palmitoylcarnitine <=> L-carnitine + palmitoyl-CoA | cytosol | 2.3.1.21 | CPT1A or CPT1C or CPT1B | 1735445, 1988962, 2355017, 6361812, 7892212, 14517221, 9691089, 11790793, 14711372, 11356169, 9344464
MAR02633: carnitine O-palmitoyltransferase (7-hexadecenoyl-CoA) | 7-hexadecenoyl-CoA + L-carnitine <=> CoA + hexadecenoylcarnitine(9) | cytosol | 2.3.1.21 | CPT1A or CPT1C or CPT1B | -
MAR02636: palmitoyl-CoA:L-carnitine O-palmitoyltransferase | CoA + palmitoleoyl-carnitine <=> L-carnitine + palmitoleoyl-CoA | cytosol | 2.3.1.21 | CPT1A or CPT1C or CPT1B | 1735445, 1988962, 2355017, 6361812, 7892212
MAR02642: carnitine O-palmitoyltransferase (heptadecanoylcarnitine) | CoA + heptadecanoylcarnitine <=> heptadecanoyl-CoA + L-carnitine | cytosol | 2.3.1.21 | CPT1A or CPT1C or CPT1B | -
MAR02648: carnitine O-palmitoyltransferase ((10Z)-heptadecenoyl-CoA) | (10Z)-heptadecenoyl-CoA + L-carnitine <=> CoA + heptadecenoylcarnitine(7) | cytosol | 2.3.1.21 | CPT1A or CPT1C or CPT1B | -
MAR02651: carnitine O-palmitoyltransferase (9-heptadecenoyl-CoA) | 9-heptadecenoyl-CoA + L-carnitine <=> CoA + heptadecenoylcarnitine(8) | cytosol | 2.3.1.21 | CPT1A or CPT1C or CPT1B | -
MAR02654: carnitine O-palmitoyltransferase (stearoylcarnitine) | CoA + stearoylcarnitine <=> L-carnitine + stearoyl-CoA | cytosol | 2.3.1.21 | CPT1A or CPT1C or CPT1B | -
MAR02657: carnitine O-palmitoyltransferase ((13Z)-octadecenoyl-CoA) | (13Z)-octadecenoyl-CoA + L-carnitine <=> CoA + octadecenoylcarnitine(5) | cytosol | 2.3.1.21 | CPT1A or CPT1C or CPT1B | -
MAR02660: carnitine O-palmitoyltransferase (octadecenoylcarnitine(7)) | CoA + (11Z)-octadecenoylcarnitine <=> cis-vaccenoyl-CoA + L-carnitine | cytosol | 2.3.1.21 | CPT1A or CPT1C or CPT1B | -
MAR02663: carnitine O-palmitoyltransferase (L-oleoylcarnitine) | CoA + L-oleoylcarnitine <=> L-carnitine + oleoyl-CoA | cytosol | 2.3.1.21 | CPT1A or CPT1C or CPT1B | 1735445, 1988962, 2355017, 6361812, 7892212
MAR02666: carnitine O-palmitoyltransferase ((9E)-octadecenoyl-CoA) | (9E)-octadecenoyl-CoA + L-carnitine <=> (9E)-octadecenoylcarnitine + CoA | cytosol | 2.3.1.21 | CPT1A or CPT1C or CPT1B | -
MAR02669: carnitine O-palmitoyltransferase ((7Z)-octadecenoyl-CoA) | (7Z)-octadecenoyl-CoA + L-carnitine <=> CoA + (7Z)-octadecenoylcarnitine | cytosol | 2.3.1.21 | CPT1A or CPT1C or CPT1B | -
MAR02672: carnitine O-palmitoyltransferase ((6Z,9Z)-octadecadienoyl-CoA) | (6Z,9Z)-octadecadienoyl-CoA + L-carnitine <=> (6Z,9Z)-octadecadienoylcarnitine + CoA | cytosol | 2.3.1.21 | CPT1A or CPT1C or CPT1B | -
MAR02675: carnitine O-palmitoyltransferase (nonadecanoylcarnitine) | CoA + nonadecanoylcarnitine <=> L-carnitine + nonadecanoyl-CoA | cytosol | 2.3.1.21 | CPT1A or CPT1C or CPT1B | -
MAR02678: carnitine O-palmitoyltransferase (eicosanoylcarnitine) | CoA + eicosanoylcarnitine <=> eicosanoyl-CoA + L-carnitine | cytosol | 2.3.1.21 | CPT1A or CPT1C or CPT1B | -
MAR02681: carnitine O-palmitoyltransferase ((13Z)-eicosenoyl-CoA) | (13Z)-eicosenoyl-CoA + L-carnitine <=> CoA + eicosenoylcarnitine(7) | cytosol | 2.3.1.21 | CPT1A or CPT1C or CPT1B | -
MAR02684: carnitine O-palmitoyltransferase ((11Z)-eicosenoyl-CoA) | (11Z)-eicosenoyl-CoA + L-carnitine <=> CoA + eicosenoylcarnitine(9) | cytosol | 2.3.1.21 | CPT1A or CPT1C or CPT1B | -
MAR02687: carnitine O-palmitoyltransferase (9-eicosenoyl-CoA) | 9-eicosenoyl-CoA + L-carnitine <=> CoA + eicosenoylcarnitine(11) | cytosol | 2.3.1.21 | CPT1A or CPT1C or CPT1B | -
MAR02690: carnitine O-palmitoyltransferase ((8Z,11Z)-eicosadienoyl-CoA) | (8Z,11Z)-eicosadienoyl-CoA + L-carnitine <=> (8Z,11Z)-eicosadienoylcarnitine + CoA | cytosol | 2.3.1.21 | CPT1A or CPT1C or CPT1B | -
MAR02693: carnitine O-palmitoyltransferase ((5Z,8Z,11Z)-eicosatrienoyl-CoA) | (5Z,8Z,11Z)-eicosatrienoyl-CoA + L-carnitine <=> (5Z,8Z,11Z)-eicosatrienoylcarnitine + CoA | cytosol | 2.3.1.21 | CPT1A or CPT1C or CPT1B | -
MAR02699: carnitine O-palmitoyltransferase (heneicosanoylcarnitine) | CoA + heneicosanoylcarnitine <=> heneicosanoyl-CoA + L-carnitine | cytosol | 2.3.1.21 | CPT1A or CPT1C or CPT1B | -
MAR02702: carnitine O-palmitoyltransferase (docosanoylcarnitine) | CoA + docosanoylcarnitine <=> docosanoyl-CoA + L-carnitine | cytosol | 2.3.1.21 | CPT1A or CPT1C or CPT1B | -
MAR02705: carnitine O-palmitoyltransferase ((13Z)-docosenoyl-CoA) | (13Z)-docosenoyl-CoA + L-carnitine <=> CoA + docosenoylcarnitine | cytosol | 2.3.1.21 | CPT1A or CPT1C or CPT1B | -
MAR02708: carnitine O-palmitoyltransferase ((11Z)-docosenoyl-CoA) | (11Z)-docosenoyl-CoA + L-carnitine <=> CoA + docosenoylcarnitine(11) | cytosol | 2.3.1.21 | CPT1A or CPT1C or CPT1B | -
MAR02711: carnitine O-palmitoyltransferase (octadecatrienoylcarnitine) | CoA + octadecatrienoylcarnitine <=> L-carnitine + linolenoyl-CoA | cytosol | 2.3.1.21 | CPT1A or CPT1C or CPT1B | -
MAR02714: carnitine O-palmitoyltransferase ((6Z,9Z,12Z,15Z)-octadecatetraenoyl-CoA) | (6Z,9Z,12Z,15Z)-octadecatetraenoyl-CoA + L-carnitine <=> (6Z,9Z,12Z,15Z)-octadecatetraenoylcarnitine + CoA | cytosol | 2.3.1.21 | CPT1A or CPT1C or CPT1B | -
MAR02717: carnitine O-palmitoyltransferase ((8Z,11Z,14Z,17Z)-eicosatetraenoyl-CoA) | (8Z,11Z,14Z,17Z)-eicosatetraenoyl-CoA + L-carnitine <=> (8Z,11Z,14Z,17Z)-eicosatetraenoylcarnitine + CoA | cytosol | 2.3.1.21 | CPT1A or CPT1C or CPT1B | -
MAR02720: carnitine O-palmitoyltransferase ((5Z,8Z,11Z,14Z,17Z)-eicosapentaenoyl-CoA) | (5Z,8Z,11Z,14Z,17Z)-eicosapentaenoyl-CoA + L-carnitine <=> (5Z,8Z,11Z,14Z,17Z)-eicosapentaenoylcarnitine + CoA | cytosol | 2.3.1.21 | CPT1A or CPT1C or CPT1B | -
MAR02726: carnitine O-palmitoyltransferase ((7Z,10Z,13Z,16Z,19Z)-docosapentaenoyl-CoA) | (7Z,10Z,13Z,16Z,19Z)-docosapentaenoyl-CoA + L-carnitine <=> (7Z,10Z,13Z,16Z,19Z)-docosapentaenoylcarnitine + CoA | cytosol | 2.3.1.21 | CPT1A or CPT1C or CPT1B | -
MAR02730: carnitine O-palmitoyltransferase ((4Z,7Z,10Z,13Z,16Z,19Z)-docosahexaenoyl-CoA) | (4Z,7Z,10Z,13Z,16Z,19Z)-docosahexaenoyl-CoA + L-carnitine <=> CoA + docosahexaenoylcarnitine | cytosol | 2.3.1.21 | CPT1A or CPT1C or CPT1B | -
MAR02733: carnitine O-palmitoyltransferase ((11Z,14Z,17Z)-eicosatrienoyl-CoA) | (11Z,14Z,17Z)-eicosatrienoyl-CoA + L-carnitine <=> (11Z,14Z,17Z)-eicosatrienoylcarnitine + CoA | cytosol | 2.3.1.21 | CPT1A or CPT1C or CPT1B | -
MAR02736: carnitine O-palmitoyltransferase (13,16,19-docosatrienoyl-CoA) | 13,16,19-docosatrienoyl-CoA + L-carnitine <=> 13,16,19-docosatrienoylcarnitine + CoA | cytosol | 2.3.1.21 | CPT1A or CPT1C or CPT1B | -
MAR02739: carnitine O-palmitoyltransferase (10,13,16,19-docosatetraenoyl-CoA) | 10,13,16,19-docosatetraenoyl-CoA + L-carnitine <=> 10,13,16,19-docosatetraenoylcarnitine + CoA | cytosol | 2.3.1.21 | CPT1A or CPT1C or CPT1B | -
MAR02742: palmitoyl-CoA:L-carnitine O-palmitoyltransferase | CoA + linoleic-carnitine <=> L-carnitine + linoleoyl-CoA | cytosol | 2.3.1.21 | CPT1A or CPT1C or CPT1B | 1735445, 1988962, 2355017, 6361812, 7892212
MAR02746: carnitine O-palmitoyltransferase (gamma-linolenoylcarnitine) | CoA + gamma-linolenoylcarnitine <=> gamma-linolenoyl-CoA + L-carnitine | cytosol | 2.3.1.21 | CPT1A or CPT1C or CPT1B | -
MAR02752: carnitine O-palmitoyltransferase (eicosatrienoylcarnitine) | CoA + eicosatrienoylcarnitine <=> dihomo-gamma-linolenoyl-CoA + L-carnitine | cytosol | 2.3.1.21 | CPT1A or CPT1C or CPT1B | -
MAR02755: palmitoyl-CoA:L-carnitine O-palmitoyltransferase | arachidonyl-carnitine + CoA <=> arachidonoyl-CoA + L-carnitine | cytosol | 2.3.1.21 | CPT1A or CPT1C or CPT1B | 1735445, 1988962, 2355017, 6361812, 7892212
MAR02759: carnitine O-palmitoyltransferase ((7Z,10Z,13Z,16Z)-docosatetraenoyl-CoA) | (7Z,10Z,13Z,16Z)-docosatetraenoyl-CoA + L-carnitine <=> CoA + docosatetraenoylcarnitine | cytosol | 2.3.1.21 | CPT1A or CPT1C or CPT1B | -
MAR02762: carnitine O-palmitoyltransferase ((4Z,7Z,10Z,13Z,16Z)-docosapentaenoyl-CoA) | (4Z,7Z,10Z,13Z,16Z)-docosapentaenoyl-CoA + L-carnitine <=> (4Z,7Z,10Z,13Z,16Z)-docosapentaenoylcarnitine + CoA | cytosol | 2.3.1.21 | CPT1A or CPT1C or CPT1B | -
MAR02768: carnitine O-palmitoyltransferase ((11Z,14Z)-eicosadienoyl-CoA) | (11Z,14Z)-eicosadienoyl-CoA + L-carnitine <=> CoA + eicosadienoylcarnitine | cytosol | 2.3.1.21 | CPT1A or CPT1B | -
MAR02771: carnitine O-palmitoyltransferase ((13Z,16Z)-docosadienoyl-CoA) | (13Z,16Z)-docosadienoyl-CoA + L-carnitine <=> (13Z,16Z)-docosadienoylcarnitine + CoA | cytosol | 2.3.1.21 | CPT1A or CPT1C or CPT1B | -
MAR02774: carnitine O-palmitoyltransferase (10,13,16-docosatrienoyl-CoA) | 10,13,16-docosatrienoyl-CoA + L-carnitine <=> 10,13,16-docosatrienoylcarnitine + CoA | cytosol | 2.3.1.21 | CPT1A or CPT1C or CPT1B | -
MAR02877: carnitine O-palmitoyltransferase (12,15,18,21-tetracosatetraenoyl-CoA) | 12,15,18,21-tetracosatetraenoyl-CoA + L-carnitine <=> 12,15,18,21-tetracosatetraenoylcarnitine + CoA | cytosol | 2.3.1.21 | CPT1A or CPT1C or CPT1B | -
MAR03032: Octanoyl-CoA:L-carnitine O-octanoyltransferase | CoA + L-octanoylcarnitine <=> L-carnitine + octanoyl-CoA | cytosol | 2.3.1.21 | CPT1A or CPT1C or CPT1B | 1735445, 1988962, 2355017, 6361812, 7892212
MAR03521: 4(R),8-dimethyl-nonanoyl-CoA to 4,8-dimethylnonanoylcarnitine conversion | 4(R),8-dimethyl-nonanoyl-CoA + L-carnitine <=> 4,8-dimethylnonanoylcarnitine + CoA | cytosol | - | - | -
MAR08419: 2(S),6-dimethyl-heptanoyl-CoA to 2,6-dimethylheptanoyl-carnitine conversion | 2(S),6-dimethyl-heptanoyl-CoA + L-carnitine <=> 2,6-dimethylheptanoyl-carnitine + CoA | cytosol | - | - | -